MCM10+MCM2+MCM3+MCM4+MCM5+MCM6+MCM7
Organism: Homo sapiens
Identifier: complex of P25205_P33991_P33992_P33993_P49736_Q14566_Q7L590

Regulation collected from pathway and interaction resources:
1. Binding partners, no direction known: TIMELESS [SPIKE; PMID 17644383]

Intercellular roles and location: intracellular